nicotine 6-hydroxylase
EC 1.5.99.4
Class: Oxidoreductases > Acting on the CH-NH group of donors > With unknown physiological acceptors
Systematic name: nicotine:acceptor 6-oxidoreductase (hydroxylating)
Also called: nicotine oxidase; D-nicotine oxidase; nicotine:(acceptor) 6-oxidoreductase (hydroxylating); L-nicotine oxidase; nicotine dehydrogenase (incorrect)

Reaction:
* (S)-nicotine + acceptor + H2O = (S)-6-hydroxynicotine + reduced acceptor

Reactions in KEGG:
* (R)-Nicotine + Acceptor + H2O <=> (R)-6-Hydroxynicotine + Reduced acceptor (R07946)
* Nicotine + Acceptor + H2O <=> (S)-6-Hydroxynicotine + Reduced acceptor (R02860)

Substrates:
* (S)-nicotine; acceptor; H2O

Products:
* (S)-6-hydroxynicotine; reduced acceptor

Pathways:
* Nicotinate and nicotinamide metabolism (map00760)
* Metabolic pathways (map01100)
* Microbial metabolism in diverse environments (map01120)

Comment:
* A metalloprotein (FMN). The enzyme can act on both the naturally found (S)-enantiomer and the synthetic (R)-enantiomer of nicotine, with retention of configuration in both cases [4].

Orthologs:
* nicotine dehydrogenase subunit A (ndhA, K19818)
* nicotine dehydrogenase subunit B (ndhB, K19819)
* nicotine dehydrogenase subunit C (ndhC, K19820)

History:
* EC 1.5.99.4 created 1972, modified 2023

References:
* BEHRMAN EJ and STANIER RY. The bacterial oxidation of nicotinic acid. J Biol Chem 228:923-45 (1957) PMID:13475371
* Decker K and Bleeg H. Induction and purification of stereospecific nicotine oxidizing enzymes from Arthrobacter oxidans. Biochim Biophys Acta 105:313-24 (1965) PMID:5849820
* Hochstein LI and Dalton BP. The purification and properties of nicotine oxidase. Biochim Biophys Acta 139:56-68 (1967) PMID:4962139
* HOCHSTEIN LI and RITTENBERG SC. The bacterial oxidation of nicotine. II. The isolation of the first oxidative product and its identification as (1)-6-hydroxynicotine. J Biol Chem 234:156-60 (1959) PMID:13610912
